Organism: Paramagnetospirillum magneticum (strain ATCC 700264 / AMB-1) (Magnetospirillum magneticum)

Sub-pathway: AMP from IMP
Step 1 of 2: Adenylosuccinate synthetase, gene purA (amb3190), UniProt Q2W2D1, EC 6.3.4.4
  IMP + L-aspartate + GTP = N(6)-(1,2-dicarboxyethyl)-AMP + GDP + phosphate + 2 H(+) [RHEA:15753]
  Cofactors: Mg(2+)
  Location: Cytoplasm
  Evidence for the pathway: by sequence model

Pathway: AMP biosynthesis via de novo pathway (purine metabolism) in Paramagnetospirillum magneticum (strain ATCC 700264 / AMB-1) (Magnetospirillum magneticum).
